Organism: Rattus norvegicus
Source: PhosphoSitePlus regulatory sites

Modified sites with a known effect (2):
- S275 phosphorylation: EQLARQGsFRGFPAL | domain NumbF | function: molecular association, regulation | protein binding: AP2A1 (disrupted); AP2B1 (disrupted); 14-3-3 eta (induced) | PMID 17022975
- S294 phosphorylation: SPFKRQLsLRINELP | domain NumbF | function: molecular association, regulation | protein binding: AP2A1 (disrupted); AP2B1 (disrupted); 14-3-3 eta (induced) | PMID 17022975

Protein: Numb (NUMB, endocytic adaptor protein)
Protein type: Cell development/differentiation
UniProt: Q2LC84
